# 1. Barrier 1562761104 (PW122539)

Organism: Homo sapiens
Category: Signaling

## Proteins
5'-nucleotidase (NT5E, P21589)

## Compounds and other labels in the diagram
1-Methylhistidine; Organic halide